Equation: 2 4-coumaroyl-CoA + malonyl-CoA + H2O + H(+) = bisdemethoxycurcumin + 2 CO2 + 3 CoA
Left side:
- 2 x 4-coumaroyl-CoA [4-coumaroyl-CoA(4−)]: CHEBI:57355; formula C30H38N7O18P3S, charge -4; SMILES CC(C)(COP(=O)([O-])OP(=O)([O-])OC[C@H]1O[C@@H](n2cnc3c(N)ncnc32)[C@H](O)[C@@H]1OP(=O)([O-])[O-])[C@@H](O)C(=O)NCCC(=O)NCCSC(=O)C=Cc1ccc(O)cc1
- malonyl-CoA [malonyl-CoA(5−)]: CHEBI:57384; formula C24H33N7O19P3S, charge -5; SMILES CC(C)(COP(=O)([O-])OP(=O)([O-])OC[C@H]1O[C@@H](n2cnc3c(N)ncnc32)[C@H](O)[C@@H]1OP(=O)([O-])[O-])[C@@H](O)C(=O)NCCC(=O)NCCSC(=O)CC(=O)[O-]
- H2O [water]: CHEBI:15377; formula H2O, charge 0; SMILES O
- H(+) [hydron]: CHEBI:15378; formula H, charge 1; SMILES [H+]
Right side:
- bisdemethoxycurcumin: CHEBI:71045; formula C19H16O4, charge 0; SMILES O=C(/C=C/c1ccc(O)cc1)CC(=O)/C=C/c1ccc(O)cc1
- 2 x CO2 [carbon dioxide]: CHEBI:16526; formula CO2, charge 0; SMILES O=C=O
- 3 x CoA [coenzyme A(4−)]: CHEBI:57287; formula C21H32N7O16P3S, charge -4; SMILES CC(C)(COP(=O)([O-])OP(=O)([O-])OC[C@H]1O[C@@H](n2cnc3c(N)ncnc32)[C@H](O)[C@@H]1OP(=O)([O-])[O-])[C@@H](O)C(=O)NCCC(=O)NCCS
Reaction SMILES (left to right): CC(C)(COP(=O)([O-])OP(=O)([O-])OC[C@H]1O[C@@H](N2C=NC3=C2N=CN=C3N)[C@H](O)[C@@H]1OP(=O)([O-])[O-])[C@@H](O)C(=O)NCCC(=O)NCCSC(=O)C=CC1=CC=C(O)C=C1.CC(C)(COP(=O)([O-])OP(=O)([O-])OC[C@H]1O[C@@H](N2C=NC3=C2N=CN=C3N)[C@H](O)[C@@H]1OP(=O)([O-])[O-])[C@@H](O)C(=O)NCCC(=O)NCCSC(=O)C=CC1=CC=C(O)C=C1.CC(C)(COP(=O)([O-])OP(=O)([O-])OC[C@H]1O[C@@H](N2C=NC3=C2N=CN=C3N)[C@H](O)[C@@H]1OP(=O)([O-])[O-])[C@@H](O)C(=O)NCCC(=O)NCCSC(=O)CC(=O)[O-].[H]O[H].[H+]>>O=C(/C=C/C1=CC=C(O)C=C1)CC(=O)/C=C/C1=CC=C(O)C=C1.O=C=O.O=C=O.CC(C)(COP(=O)([O-])OP(=O)([O-])OC[C@H]1O[C@@H](N2C=NC3=C2N=CN=C3N)[C@H](O)[C@@H]1OP(=O)([O-])[O-])[C@@H](O)C(=O)NCCC(=O)NCCS.CC(C)(COP(=O)([O-])OP(=O)([O-])OC[C@H]1O[C@@H](N2C=NC3=C2N=CN=C3N)[C@H](O)[C@@H]1OP(=O)([O-])[O-])[C@@H](O)C(=O)NCCC(=O)NCCS.CC(C)(COP(=O)([O-])OP(=O)([O-])OC[C@H]1O[C@@H](N2C=NC3=C2N=CN=C3N)[C@H](O)[C@@H]1OP(=O)([O-])[O-])[C@@H](O)C(=O)NCCC(=O)NCCS
Status: approved, chemically balanced.

Enzymes curated in Swiss-Prot (1 proteins, 1 organisms):
- Oryza sativa subsp. japonica (Rice): Os07g0271500 (Q8LIL0)

Literature: PMID:17932040, PMID:20693677, PMID:21117241, PMID:18757796, PMID:20836122, PMID:21041675

Enzyme classification: EC 2.3.1.211, bisdemethoxycurcumin synthase
Gene Ontology function: GO:0102452 bisdemethoxycurcumin synthase activity
Cross-references: KEGG R10233; MetaCyc RXN-13958
Rhea entry RHEA:34803.
